Organism: Homo sapiens

Regulation collected from pathway and interaction resources:
1. Signalling regulators without a cited paper, each activates [this gene product]: PPARA, PPARG, RXRA, RXRB, RXRG [Wang]
2. PPARA (Peroxisome proliferator-activated receptor alpha) activates (majority of sources) or inhibits [this gene product] [ExTRI, KEGG, NTNU.Curated, RegNetwork, SIGNOR, TRED, TRRUST, DoRothEA confidence A; PMID 10777552, 17150915, 19710929, 23426369]
3. AR (Androgen receptor) regulates transcription of [this gene product] [HOCOMOCO, HTRIdb, RegNetwork, TRED, DoRothEA confidence C; PMID 20610535]
4. FOXP3 (Forkhead box protein P3) regulates transcription of [this gene product] [HTRIdb; PMID 20554955]
5. PPARG (Peroxisome proliferator-activated receptor gamma) induces transcription of [this gene product] [ARACNe-GTEx, ExTRI, KEGG, NTNU.Curated, DoRothEA confidence D; PMID 23426369]
6. SREBF1 (Sterol regulatory element-binding protein 1) induces transcription of [this gene product] [TFactS; PMID 11739104]
7. SREBF2 (Sterol regulatory element-binding protein 2) induces transcription of [this gene product] [TFactS; PMID 11739104]
8. Transcription factors without a cited paper, each regulates transcription of [this gene product]: E2F1 [PAZAR, RegNetwork, TRED, DoRothEA confidence A]
9. hsa-miR-16 targets the mRNA of [this gene product] [miRTarBase; PMID 32143184]
10. hsa-miR-205-5p targets the mRNA of [this gene product] [miRTarBase; PMID 24462768]
11. hsa-miR-30b-5p targets the mRNA of [this gene product] [miRTarBase; PMID 32143184]
12. hsa-miR-30c targets the mRNA of [this gene product] [miRTarBase; PMID 32143184]
13. Binding partners, no direction known: CPT1C [KEGG, Wang]

Intercellular roles and location: extracellular, intracellular, transmembrane, transmembrane predicted

Target: ACSL1
Identifier: P33121
Protein name: Long-chain-fatty-acid--CoA ligase 1